Pathway figure: Pathway map of the primary metabolism showing genetic correlations between metabolites detected in the  population
Paper: Whole-Genome Mapping of Agronomic and Metabolic Traits to Identify Novel Quantitative Trait Loci in Bread Wheat Grown in a Water-Limited Environment. Camilla B. Hill, et al. Plant Physiol. 2013 Jul;162(3):1266-1281. PMC3707548, F6

Caption: Pathway map of the primary metabolism showing genetic correlations between metabolites detected in the population. Edges with positive genetic correlations are displayed in red, whereas edges with negative genetic correlations are displayed in blue. Corresponding correlation values are placed next to the edges, and significant correlations (P < 0.05) are marked with asterisks. Metabolites colored in pale gray were not measured in this study. Metabolites with mapped are displayed in boldface, and colocalizations with agronomic traits are visualized using boxes A to F; red boxes indicate a positive genetic correlation, and blue boxes indicate a negative genetic correlation, of the metabolite with the agronomic traits of this particular cluster (according to the clusters of agronomic traits in ). Boxes are as follows: A, leaf rolling, screening L2.2, grain size G2.2, glaucousness, thermal time to heading, days to senescence; B, tiller number, number of aborted tillers, head length, crown rot symptom severity; C, chlorophyll content, fertile spikes per seed, grain size G2.8, total seeds per spike; E, grains per m2, grain yield; F, harvest index, peduncle length, flag leaf length, test weight, thousand grain weight, spikes per m2. The image was made using a modified author-created pathway map in VANTED ().
